Pathway figure: Different Wnt signaling pathways
Paper: Wnt Signaling in Kidney Development and Disease. Yongping Wang, et al. Prog Mol Biol Transl Sci. 2018 Jan;153:181-207. PMC6008255, F1
Text mining of the figure suggests these Homo sapiens genes: APC, GSK3B, CTNNB1, TEF, VANGL2, PTK7, DAAM1, RAC1, RHO, LRP5, LRP6
Text mining of the figure suggests these Mus musculus genes: Apc, Gsk3b, Ctnnb1, Apo, Tef, Vangl2, Ptk7, Daam1, Rac1, Rho, pcp, Lrp5, Lrp6

Caption: Different Wnt signaling pathways. (A) Canonical Wnt/β-catenin signal pathway. When the signal is in “ON” state, Wnt ligands bind to Frizzled (Fzd) receptors and LRP5/6 coreceptors, which causes Dishevelled (Dvl) to inhibit the β-catenin destruction complex consisting of adenomatous polyposis coli (APC), Axin, and GSK-3β. Pro(renin) receptor (PRR) is also an obligatory component of the Wnt receptor complex and required for canonical Wnt/β-catenin signaling. Stabilized β-catenin is able to enter the nucleus and acts with T cell factor (TCF)/lymphoid enhancer-binding factor (LEF) transcription factor for specific gene expression. When the signal is “OFF,” Dvl cannot act on the destruction complex and β-catenin is then phosphorylated by GSK-3β, leading phosphorylated β-catenin for degradation by ubiquitin (Ub)-proteasome system. (B) Noncanonical Wnt/PCP signal pathway. In Wnt/PCP pathway, Wnt ligands can bind Fzd, Vangl2, and PTK7, then acts with Rho/Rac1 small GTPases and JNK kinases through Dvl. Subsequently, cytoskeleton organization and cell migration are regulated in response to the signal. Daam1 acts with Dvl for downstream effectors, while Prickle inhibits this function. (C) Noncanonical Wnt/Ca2+pathway. Wnt ligand binding activates Fzd/Dvl and induces a rise in intracellular Ca2+ levels. Elevated intracellular Ca2+ activates calcium calmodulin-dependent protein kinase II (CaMKII), calcinurin (CaN), and protein kinase C (PKC), which activate nuclear transcription factors (NFAT and NF-κB) and promote the expression of downstream target genes.
